3-Hexaprenyl-4-hydroxy-5-methoxybenzoate <=> 2-Hexaprenyl-6-methoxyphenol + CO2
KEGG reaction R06866

[Equation]
3-Hexaprenyl-4-hydroxy-5-methoxybenzoate <=> 2-Hexaprenyl-6-methoxyphenol + CO2

[Compounds]
  CO2 (C00011, CO2)
  3-Hexaprenyl-4-hydroxy-5-methoxybenzoate (C05313, C38H56O4)
  2-Hexaprenyl-6-methoxyphenol (C05802, C37H56O2)

[Substrate-product pairs]
  3-Hexaprenyl-4-hydroxy-5-methoxybenzoate / 2-Hexaprenyl-6-methoxyphenol (RC00391)

[Enzymes]
  4-hydroxy-3-methoxy-5-polyprenylbenzoate decarboxylase (EC 4.1.1.130)

[Orthologs]
  4-hydroxy-3-methoxy-5-polyprenylbenzoate decarboxylase (COQ4, K18586): human COQ4; budding yeast COQ4; Arabidopsis AT2G03690

[Cross-references]
  RHEA: 44771

[References]
  Meganathan R. Ubiquinone biosynthesis in microorganisms. FEMS Microbiol Lett 203:131-9 (2001) PMID:11583838
